MNXR154051: Oxidation of 3-alpha-iso-pravastatin to 5,6-epoxy-3-alpha-iso-pravastatin in hepatocytes

Reaction: 3-alpha-iso-pravastatin (MNXM1091850) + O2 (MNXM735438) + NADPH (MNXM738702) = NADP(+) (MNXM5) + 5,6-epoxy-3-alpha-iso-pravastatin (MNXM744452) + H2O (WATER)
Not balanced or not checked.
Compounds:
- 3-alpha-iso-pravastatin (MNXM1091850; biggM:3ispvs)
- O2 (MNXM735438; chebi:15379), O2, charge 0, SMILES O=O
- NADPH (MNXM738702; chebi:57783), C21H26N7O17P3, charge -4, SMILES NC(=O)C1=CN([C@@H]2O[C@H](COP(=O)([O-])OP(=O)([O-])OC[C@H]3O[C@@H](N4C=NC5=C4N=CN=C5N)[C@H](OP(=O)([O-])[O-])[C@@H]3O)[C@@H](O)[C@H]2O)C=CC1
- NADP(+) (MNXM5; chebi:58349), C21H25N7O17P3, charge -3, SMILES NC(=O)C1=CC=C[N+]([C@@H]2O[C@H](COP(=O)([O-])OP(=O)([O-])OC[C@H]3O[C@@H](N4C=NC5=C4N=CN=C5N)[C@H](OP(=O)([O-])[O-])[C@@H]3O)[C@@H](O)[C@H]2O)=C1
- 5,6-epoxy-3-alpha-iso-pravastatin (MNXM744452; biggM:56eppvs), C23H35NaO8, charge 0, SMILES CCC(C)C(=O)OC1CC2OC2C2=CC(O)C(C)C(CCC(O)CC(O)CC(=O)O[Na])C21
- H2O (WATER; mnx:WATER), H2O, charge 0, SMILES [H]O[H]

The same reaction in each source database:
- BiGG 56EPPVShc (Oxidation of 3-alpha-iso-pravastatin to 5,6-epoxy-3-alpha-iso-pravastatin in hepatocytes): H2O H2O + Nicotinamide adenine dinucleotide phosphate + 5,6-epoxy-3-alpha-iso-pravastatin = H+ + Nicotinamide adenine dinucleotide phosphate - reduced + O2 O2 + 3-alpha-iso-pravastatin
